symplostatin 1 (cpd22670) in ModelSEED biochemistry

formula C43H72N6O6S, charge 2, mass 798.0; SMILES CC[C@H](C)C([C@@H](CC(=O)N1CCC[C@H]1C(OC)[C@@H](C)C(=O)N[C@H](Cc1ccccc1)c1nccs1)OC)[NH+](C)[C@H](C(=O)NC(=O)[C@H]([C@@H](C)CC)[NH+](C)C)C(C)C; InChIKey QUBPPXJLERPMJG-KHXKPWQOSA-P

MetaCyc CPD-10406

Formed in:
- H2O [inside] + ATP [inside] + symplostatin 1 [outside] => ADP [inside] + Phosphate [inside] + H+ [inside] + symplostatin 1 [inside] (rxn18625, EC 3.6.3.23)